# 4 TMS Multidrug Endosomal Transporter (MET)
Organism: Homo sapiens
Source: TCDB, family

Members (2):
- LAPTM4B, LAPTM5